THO complex subunit 3
KEGG ortholog K12880
Symbol: THOC3

Pathways:
Nucleocytoplasmic transport (map03013)
Spliceosome (map03040)

Functional classification:
KEGG Orthology (KO) > Brite Hierarchies > Protein families: genetic information processing > Messenger RNA biogenesis
KEGG Orthology (KO) > Brite Hierarchies > Protein families: genetic information processing > Spliceosome
Messenger RNA biogenesis > Eukaryotic type > mRNA surveillance and transport factors > Transport factors > TREX complex
Spliceosome > Complex C > Other components > EJC/TREX
Spliceosome > Other splicing related proteins > Spliceosome associated proteins (SAPs) > TREX complex

Genes in model organisms:
Homo sapiens (human): THOC3
Mus musculus (house mouse): Thoc3
Drosophila melanogaster (fruit fly): tex
Caenorhabditis elegans (nematode): thoc-3
Saccharomyces cerevisiae (budding yeast): TEX1
Arabidopsis thaliana (thale cress): TEX1
Rattus norvegicus (rat): Thoc3
Danio rerio (zebrafish): thoc3
Schizosaccharomyces pombe (fission yeast): tho3
Oryza sativa japonica (Japanese rice): 4346657

Cross-references:
TC: 3.A.22.1

References:
Boyne JR et al. Recruitment of the complete hTREX complex is required for Kaposi's sarcoma-associated herpesvirus intronless mRNA nuclear export and virus replication. PLoS Pathog 4:e1000194 (2008) doi:10.1371/journal.ppat.1000194
